# Multiflorin B
KEGG compound C17600

Properties
- Formula: C27H30O15
- Exact mass: 594.1585
- Mol weight: 594.52

Classification
- Lipids > PK  Polyketides > PK12 Flavonoids > PK1211 Flavones and Flavonols
- Glycosides > O-glycosides > Flavonoid glycosides > Flavones and flavonols

Cross-references
- PubChem: 96023945
- LIPIDMAPS: LMPK12111858
- KNApSAcK: C00005172
- NIKKAJI: J1.243.549E
